a cis,cis-delta5,23-3-hydroxyC42:2-[acp] (cpd28427) in ModelSEED biochemistry

formula C56H104N3O10PR2S, charge 0; SMILES *[NH2+][C@@H](COP(=O)([O-])OCC(C)(C)[C@@H](O)C(=O)NCCC(=O)NCCSC(=O)C[C@H](O)C/C=C\CCCCCCCCCCCCCCCC/C=C\CCCCCCCCCCCCCCCCCC)C(*)=O

Synonyms: cis-cis-D5-23-3-hydroxyC42-2-ACPs

MetaCyc cis-cis-D5-23-3-hydroxyC42-2-ACPs

Formed in:
- NADPH + H+ + a cis,cis-delta5,23-3-oxo-C42:2-[acp] <=> NADP + a cis,cis-delta5,23-3-hydroxyC42:2-[acp] (rxn26580, EC 1.1.1.100)
Consumed in:
- a cis,cis-delta5,23-3-hydroxyC42:2-[acp] <=> H2O + a trans-delta2-cis,cis-delta5,23-C42:3-[acp] (rxn26590)